A biochemical reaction

## Equation
L-Tyrosine + H2O <=> Phenol + Pyruvate + Ammonia

## Compounds
* H2O (C00001, H2O)
* Ammonia (C00014, NH3)
* Pyruvate (C00022, C3H4O3)
* L-Tyrosine (C00082, C9H11NO3)
* Phenol (C00146, C6H6O)

## Substrate-product pairs
* Pyruvate / L-Tyrosine (RC00355)
* L-Tyrosine / Phenol (RC00364)

## Pathways
* Tyrosine metabolism (map00350)

Name of this reaction: L-tyrosine phenol-lyase (deaminating; pyruvate-forming)
KEGG reaction R00728

## Enzymes
* tyrosine phenol-lyase (EC 4.1.99.2)

## Orthologs
* tyrosine phenol-lyase (K01668)

## Cross-references
* RHEA: 21707
